Relations of Homo sapiens SLC3A2 in HumanCyc, through Pathway Commons
Pathway Commons derived these pairs by rule from the database's reactions. Any PMIDs belong to those reactions, and may not test the pair.

SLC3A2 catalyses a step that follows the step catalysed by AADAT [PMID 7358676, 12126930, 18620547]; AASS [PMID 235294, 1169916, 7358676, 10775527]; ABAT [PMID 7358676, 7851425, 11238307]; ADPRH; ALDH4A1 [PMID 3944130, 7358676, 8621661, 22516612]; ASL [PMID 2263616, 3463959, 6784763, 9256435, 9878049, 10080182 and 8 more]; ASNS [PMID 2564390, 2886907, 7358676, 11417227, 14770310, 15151999]; BCAT1 [PMID 200, 6933702, 7358676, 9165094, 10574970, 11417227 and 7 more]; BCAT2 [PMID 6933702, 7358676, 11170829]; CAD [PMID 19472, 4684686, 6469715, 7358676, 8619816, 10347152 and 5 more]; CISD1 [PMID 7358676, 36194135]; CTPS1 [PMID 7358676, 10899599, 11417227, 15151999, 16179339, 16820675]; CTPS2 [PMID 7358676, 10899599, 11417227, 14770310, 15151999, 16179339 and 1 more]; FTCD [PMID 7358676, 7901203, 10773664, 11417227, 12815595, 14770310 and 1 more]; GFPT1 [PMID 1460020, 7358676, 10198162, 11417227, 11842094, 14770310 and 2 more]; GFPT2 [PMID 1460020, 7358676, 10198162, 11417227, 11842094, 14770310 and 2 more]; GGT5 [PMID 9080, 19463, 2573352, 7358676, 8813074, 11417227 and 6 more]; GLS [PMID 7358676, 10719215]; GLS2 [PMID 7358676, 17267261]; GMPS [PMID 7358676, 7706277, 8089153, 11417227, 14770310, 15151999 and 1 more]; GOT1 [PMID 200, 2225456, 2241899, 3346220, 6930651, 7113743 and 13 more]; GOT1L1 [PMID 7358676]; GOT2 [PMID 7358676, 17442055, 21998747]; GPT [PMID 1931970, 7358676, 10734121, 10863037, 11863375, 14770310]; GPT2 [PMID 7358676, 10734121, 10863037, 11863375, 14770310].
SLC3A2 catalyses a step that follows the step catalysed by KYAT1 [PMID 7358676, 8908429, 10559215, 10756023, 13357462, 14770310 and 2 more]; KYAT3 [PMID 7358676]; NADSYN1 [PMID 7358676, 11417227, 12547821, 14770310, 15151999]; OPLAH [PMID 7358676, 9516961, 9751079, 11417227, 14770310, 15151999 and 1 more]; PFAS [PMID 7358676, 8110788, 11417227, 15151999, 18388293]; PPAT [PMID 762062, 4348202, 4726295, 7358676, 8106516, 8380692 and 5 more]; PSAT1 [PMID 7358676, 12633500]; SLC1A1 [PMID 7358676, 7914198, 11242046, 11417227, 14530974, 14770310 and 3 more]; SLC1A2 [PMID 7358676, 7521911, 11242046, 11417227, 14530974, 14730707 and 4 more]; SLC1A3 [PMID 7358676, 11242046, 11417227, 14730707, 15151999, 16116111 and 1 more]; SLC1A6 [PMID 7358676, 11242046, 11417227, 14530974, 14770310, 15151999 and 2 more]; SLC7A5 [PMID 200, 1348489, 1376926, 7534987, 8954799, 10391915 and 16 more]; SLC7A6 [PMID 200, 1348489, 1376926, 7534987, 8954799, 10391915 and 16 more]; TAT [PMID 6128088, 7358676, 7999802, 11417227, 15151999, 16602095 and 2 more].
SLC3A2 catalyses a step that precedes the step catalysed by ARG1 [PMID 1008818, 2241902, 2515788, 14770310]; ARG2 [PMID 11370664, 16128822]; ASNS [PMID 2564390, 2886907, 10734121, 10863037, 11546643, 14770310 and 1 more]; AZIN2 [PMID 14738999]; BCAT1 [PMID 200, 1348489, 1376926, 6933702, 7534987, 8954799 and 16 more]; BCAT2 [PMID 6933702]; CAD [PMID 19472, 6469715, 10347152, 10734121, 10863037, 11546643 and 2 more]; CTPS1 [PMID 16179339]; CTPS2 [PMID 10734121, 10863037, 10899599, 11546643, 14770310, 16179339 and 1 more]; DDC [PMID 4091266]; FARS2; FARSA; FARSB; GATM [PMID 3800397, 8547310, 10734121, 10863037, 14770310]; GFPT1 [PMID 1460020, 10198162, 10734121, 10863037, 11546643, 11842094 and 2 more]; GFPT2 [PMID 1460020, 10198162, 10734121, 10863037, 11546643, 11842094 and 2 more]; GLS [PMID 10719215]; GLS2 [PMID 17267261]; GMPS [PMID 8089153, 10734121, 10863037, 11546643, 14770310, 18195088]; IDO1 [PMID 12766158, 18274832]; IDO2 [PMID 17671174]; IL4I1; KYAT1 [PMID 7883047, 22093698]; LARS1 [PMID 9878049, 10903140, 16055448]; LARS2.
SLC3A2 catalyses a step that precedes the step catalysed by NADSYN1 [PMID 10734121, 10863037, 11546643, 12547821, 14770310, 18195088]; NOS1 [PMID 8879752]; NOS2 [PMID 7692964, 8910438]; NOS3 [PMID 200, 7515611, 7545544, 7558036, 10574970, 10734121 and 4 more]; PAH [PMID 200, 3298976, 9450897, 10574970, 10727395, 11546643 and 3 more]; PFAS [PMID 8110788]; PPAT [PMID 8106516, 8380692, 9108165, 10734121, 10863037, 11546643 and 2 more]; QARS1 [PMID 9878049, 10903140, 16055448]; RARS1 [PMID 9878049, 10903140, 16055448]; RARS2; SLC1A1 [PMID 7358676, 7914198, 11242046, 11417227, 14530974, 14770310 and 3 more]; SLC1A2 [PMID 7358676, 7521911, 11242046, 11417227, 14530974, 14730707 and 4 more]; SLC1A3 [PMID 7358676, 11242046, 11417227, 14730707, 15151999, 16116111 and 1 more]; SLC1A6 [PMID 7358676, 11242046, 11417227, 14530974, 14770310, 15151999 and 2 more]; TAT [PMID 6128088, 7999802]; TDO2 [PMID 18027945, 18370401]; TH [PMID 6127111, 12210722]; TPH1 [PMID 7986090]; TPH2 [PMID 12511643, 19816759]; TYR [PMID 200, 5294951, 6814365, 10574970, 12634921, 18195088 and 1 more]; WARS1; WARS2; YARS1; YARS2.
SLC3A2 controls transport of the chemical L-argininium(1+) [PMID 9878049, 10903140, 11546643, 14770310, 18195088]; L-glutamate(1-) [PMID 7358676, 11417227, 14770310, 15151999]; L-glutamine zwitterion [PMID 10391915, 15918515]; L-leucine zwitterion [PMID 9878049, 10049700, 10391915, 10903140, 15918515]; L-phenylalanine zwitterion [PMID 10049700, 10391915, 15918515]; L-tryptophan zwitterion [PMID 10049700, 10391915, 15918515]; L-tyrosine zwitterion [PMID 10049700, 10391915, 15918515].
SLC3A2 is in a complex with SLC7A11 [PMID 11417227, 14681455, 34880232, 36830670]; SLC7A5 [PMID 9751058, 14681455, 30867591, 33758168]; SLC7A6 [PMID 10903140, 11311135, 14681455, 23940088, 36830670]; SLC7A8 [PMID 11507094, 14681455, 33758168, 36310334].